ferulic acid
Homo sapiens, Comparative Toxicogenomics Database, MeSH C004999

Ferulic acid results in decreased activity of protein:
- CYP1A1, CYP1A2 (PMID 15841493)
- G6PD, PGD (PMID 25130191)
- MAPK1, MAPK3 (PMID 15486966)
- DHFR (PMID 25418905)
- HLCS (PMID 26303405)

Ferulic acid results in decreased expression of protein:
- CCND1 (PMID 15486966)
- PTGS2 (PMID 15841493)

Ferulic acid results in decreased expression of mRNA:
- PTGS1, SCD (PMID 20816778)

Ferulic acid results in increased expression of protein:
- CDKN1A (PMID 15486966)

Ferulic acid results in decreased phosphorylation of protein:
- RB1 (PMID 15486966)

Interactions in context:
- ferulic acid inhibits the reaction [Copper results in increased expression of BACE1 mRNA] (PMID 18583042)
- ferulic acid inhibits the reaction [[sodium arsenite results in increased abundance of Arsenic] which results in decreased expression of CLDN1 protein] (PMID 38881217)
- [Ascorbic Acid co-treated with alpha-Tocopherol co-treated with ferulic acid] inhibits the reaction [[Ozone co-treated with Oxygen] results in increased expression of CXCL8 mRNA] (PMID 26270818)
- ferulic acid inhibits the reaction [[sodium arsenite results in increased abundance of Arsenic] which results in decreased expression of HMOX1 protein] (PMID 38881217)
- betadex analog promotes the reaction [ferulic acid inhibits the reaction [Paraquat results in increased expression of IL22 protein]] (PMID 37615264)
- ferulic acid inhibits the reaction [Paraquat results in increased expression of IL22 protein] (PMID 37615264)
- [ferulic acid co-treated with betadex analog] inhibits the reaction [Paraquat results in increased expression of IL6 protein] (PMID 37615264)
- [Ascorbic Acid co-treated with alpha-Tocopherol co-treated with ferulic acid] inhibits the reaction [[Ozone co-treated with Oxygen] results in increased secretion of LDHA protein] (PMID 26270818)
- [Ascorbic Acid co-treated with alpha-Tocopherol co-treated with ferulic acid] promotes the reaction [[Ozone co-treated with Oxygen] results in increased localization of NFE2L2 protein] (PMID 26270818)
- ferulic acid inhibits the reaction [[sodium arsenite results in increased abundance of Arsenic] which results in decreased expression of NFE2L2 protein] (PMID 38881217)
- ferulic acid inhibits the reaction [[sodium arsenite results in increased abundance of Arsenic] which results in decreased expression of OCLN protein] (PMID 38881217)
- [Ascorbic Acid co-treated with alpha-Tocopherol co-treated with ferulic acid] inhibits the reaction [[Ozone co-treated with Oxygen] results in increased localization of RELA protein] (PMID 26270818)
- ferulic acid inhibits the reaction [[sodium arsenite results in increased abundance of Arsenic] which results in increased phosphorylation of RELA protein] (PMID 38881217)
- ferulic acid inhibits the reaction [[sodium arsenite results in increased abundance of Arsenic] which results in decreased expression of TJP1 protein] (PMID 38881217)
- betadex analog promotes the reaction [ferulic acid inhibits the reaction [Paraquat results in increased expression of TNF protein]] (PMID 37615264)
- ferulic acid inhibits the reaction [Paraquat results in increased expression of TNF protein] (PMID 37615264)
- TYR protein results in increased oxidation of ferulic acid (PMID 20685355)
- [TYR protein results in increased oxidation of ferulic acid] which results in decreased abundance of Glutathione (PMID 20685355)
- UGT1A10 protein results in increased glucuronidation of ferulic acid (PMID 15117964)
- UGT1A3 protein results in increased glucuronidation of ferulic acid (PMID 15117964)
- UGT1A7 protein results in increased glucuronidation of ferulic acid (PMID 15117964)
- UGT1A8 protein results in increased glucuronidation of ferulic acid (PMID 15117964)

Effects on cell and tissue processes:
- [Ascorbic Acid co-treated with alpha-Tocopherol co-treated with ferulic acid] inhibits the reaction [[Ozone co-treated with Oxygen] results in decreased cell population proliferation], in Keratinocytes (PMID 26270818)
- [cupric chloride co-treated with [Resveratrol co-treated with ferulic acid co-treated with Phloretin]] results in increased cell population proliferation, in Gingiva, Fibroblasts, Cells, Cultured (PMID 22770624)
- [cupric chloride co-treated with [Resveratrol co-treated with ferulic acid co-treated with tetrahydrocurcumin]] results in increased cell population proliferation, in Gingiva, Fibroblasts, Cells, Cultured (PMID 22770624)
- [cupric chloride co-treated with [tetrahydrocurcumin co-treated with ferulic acid co-treated with Phloretin]] results in increased cell population proliferation, in Gingiva, Fibroblasts, Cells, Cultured (PMID 22770624)
- ferulic acid inhibits the reaction [[sodium arsenite results in increased abundance of Arsenic] which results in decreased cell population proliferation], in Caco-2 Cells (PMID 38881217)
- [Phloretin co-treated with ferulic acid co-treated with Resveratrol] inhibits the reaction [cupric chloride results in decreased cell population proliferation], in Tooth, Periodontal Ligament, Cells, Cultured (PMID 22770624)
- [Phloretin co-treated with ferulic acid co-treated with tetrahydrocurcumin] inhibits the reaction [cupric chloride results in decreased cell population proliferation], in Tooth, Periodontal Ligament, Cells, Cultured (PMID 22770624)
- [Phloretin co-treated with ferulic acid co-treated with tetrahydrocurcumin] inhibits the reaction [nickel chloride results in decreased cell population proliferation], in Gingiva, Fibroblasts, Cells, Cultured (PMID 22770624)
- [Resveratrol co-treated with ferulic acid co-treated with Phloretin] inhibits the reaction [zinc chloride results in decreased cell population proliferation], in Gingiva, Fibroblasts, Cells, Cultured (PMID 22770624)
- [Resveratrol co-treated with ferulic acid co-treated with tetrahydrocurcumin] inhibits the reaction [cupric chloride results in decreased cell population proliferation], in Tooth, Periodontal Ligament, Cells, Cultured (PMID 22770624)
- [Resveratrol co-treated with ferulic acid co-treated with tetrahydrocurcumin] inhibits the reaction [zinc chloride results in decreased cell population proliferation], in Gingiva, Fibroblasts, Cells, Cultured (PMID 22770624)
- [tetrahydrocurcumin co-treated with ferulic acid co-treated with Phloretin] inhibits the reaction [zinc chloride results in decreased cell population proliferation], in Gingiva, Fibroblasts, Cells, Cultured (PMID 22770624)
- ferulic acid inhibits the reaction [tert-Butylhydroperoxide results in decreased cellular metabolic process], in Endothelial Cells, Cell Line, Transformed (PMID 38272317)
- betadex analog promotes the reaction [ferulic acid inhibits the reaction [Paraquat results in increased negative regulation of catalase activity]], in Lung, Fibroblasts, Cell Line (PMID 37615264)
- ferulic acid inhibits the reaction [Paraquat results in increased negative regulation of catalase activity], in Lung, Fibroblasts, Cell Line (PMID 37615264)
- [ferulic acid analog co-treated with betadex] inhibits the reaction [Paraquat results in increased negative regulation of superoxide dismutase activity], in Lung, Fibroblasts, Cell Line (PMID 37615264)
- [ferulic acid co-treated with betadex analog] inhibits the reaction [Paraquat results in increased positive regulation of apoptotic process], in Lung, Fibroblasts, Cell Line (PMID 37615264)
- betadex analog promotes the reaction [ferulic acid inhibits the reaction [Paraquat results in increased positive regulation of cellular response to oxidative stress]], in Lung, Fibroblasts, Cell Line (PMID 37615264)
- ferulic acid inhibits the reaction [Paraquat results in increased positive regulation of cellular response to oxidative stress], in Lung, Fibroblasts, Cell Line (PMID 37615264)
- [Ascorbic Acid co-treated with alpha-Tocopherol co-treated with ferulic acid] inhibits the reaction [[Ozone co-treated with Oxygen] results in decreased reactive oxygen species biosynthetic process], in Keratinocytes (PMID 26270818)
- [Resveratrol co-treated with ferulic acid co-treated with Phloretin] inhibits the reaction [cupric chloride results in increased reactive oxygen species biosynthetic process], in Gingiva, Fibroblasts, Cells, Cultured (PMID 22770624)
- [Resveratrol co-treated with ferulic acid co-treated with Phloretin] inhibits the reaction [nickel chloride results in increased reactive oxygen species biosynthetic process], in Gingiva, Fibroblasts, Cells, Cultured (PMID 22770624)
- [Resveratrol co-treated with ferulic acid co-treated with tetrahydrocurcumin] inhibits the reaction [cupric chloride results in increased reactive oxygen species biosynthetic process], in Gingiva, Fibroblasts, Cells, Cultured (PMID 22770624)
- [Resveratrol co-treated with ferulic acid co-treated with tetrahydrocurcumin] inhibits the reaction [cupric chloride results in increased reactive oxygen species biosynthetic process], in Tooth, Periodontal Ligament, Cells, Cultured (PMID 22770624)
- [Resveratrol co-treated with ferulic acid co-treated with tetrahydrocurcumin] inhibits the reaction [nickel chloride results in increased reactive oxygen species biosynthetic process], in Gingiva, Fibroblasts, Cells, Cultured (PMID 22770624)
- [tetrahydrocurcumin co-treated with ferulic acid co-treated with Phloretin] inhibits the reaction [nickel chloride results in increased reactive oxygen species biosynthetic process], in Gingiva, Fibroblasts, Cells, Cultured (PMID 22770624)
